1,3,7,9-tetramethylurate (cpd23452) in ModelSEED biochemistry

formula C9H12N4O3, charge 0, mass 224.0; SMILES Cn1c(=O)c2c(n(C)c1=O)n(C)c(=O)n2C; InChIKey QGDOQULISIQFHQ-UHFFFAOYSA-N

Synonyms: 1,3,7,9-tetramethyl-7,9-dihydro-1H-purine-2,6,8(3H)-trione; 1,3,7,9-tetramethyluric acid; Ba 2750; TeaCrine; temorine; temurin; tetramethyl uric acid; tetramethyl-2,3,6,7,8,9-hexahydro-1H-purine-2,6,8-trione

MetaCyc CPD-12505; ChEBI 139388

Formed in:
- 1,3,7-Trimethyluric acid + Methylated-methyl-acceptors <=> H+ + 1,3,7,9-tetramethylurate + Demethylated-methyl-acceptors (rxn21931)
- S-Adenosyl-L-methionine + 1,3,7-Trimethyluric acid <=> S-Adenosyl-homocysteine + H+ + 1,3,7,9-tetramethylurate (rxn55886)
Consumed in:
- 1,3,7,9-tetramethylurate => O(2),1,7,9-tetramethylurate (rxn21933)